Isopentenyl diphosphate biosynthesis via DXP pathway in Clostridium kluyveri (strain NBRC 12016)

Class: Isoprenoid biosynthesis

Sub-pathway: isopentenyl diphosphate from 1-deoxy-D-xylulose 5-phosphate
Step 1 of 6: 1-deoxy-D-xylulose 5-phosphate reductoisomerase, gene dxr (CKR_1318), UniProt B9E1J4, EC 1.1.1.267
  1-deoxy-D-xylulose 5-phosphate + NADPH + H(+) => 2-C-methyl-D-erythritol 4-phosphate + NADP(+) [RHEA:13717]
  Cofactors: Mg(2+), Mn(2+)
  Function: Catalyzes the NADPH-dependent rearrangement and reduction of 1-deoxy-D-xylulose-5-phosphate (DXP) to 2-C-methyl-D-erythritol 4-phosphate (MEP).
  Evidence for the pathway: by sequence model
Step 2 of 6: 2-C-methyl-D-erythritol 4-phosphate cytidylyltransferase, gene ispD (CKR_0161), UniProt B9DY87, EC 2.7.7.60
  2-C-methyl-D-erythritol 4-phosphate + CTP + H(+) = 4-CDP-2-C-methyl-D-erythritol + diphosphate [RHEA:13429]
  Evidence for the pathway: by sequence model
Step 3 of 6: 4-diphosphocytidyl-2-C-methyl-D-erythritol kinase, gene ispE (CKR_3288), UniProt B9DX96, EC 2.7.1.148
  4-CDP-2-C-methyl-D-erythritol + ATP = 4-CDP-2-C-methyl-D-erythritol 2-phosphate + ADP + H(+) [RHEA:18437]
  Evidence for the pathway: by sequence model
Step 4 of 6: 2-C-methyl-D-erythritol 2,4-cyclodiphosphate synthase, gene ispF (CKR_3336), UniProt B9DXE4, EC 4.6.1.12
  4-CDP-2-C-methyl-D-erythritol 2-phosphate = 2-C-methyl-D-erythritol 2,4-cyclic diphosphate + CMP [RHEA:23864]
  Cofactors: a divalent metal cation
  Function: Involved in the biosynthesis of isopentenyl diphosphate (IPP) and dimethylallyl diphosphate (DMAPP), two major building blocks of isoprenoid compounds. Catalyzes the conversion of 4-diphosphocytidyl-2-C-methyl-D-erythritol 2-phosphate (CDP-ME2P) to 2-C-methyl-D-erythritol 2,4-cyclodiphosphate (ME-CPP) with a corresponding release of cytidine 5-monophosphate (CMP).
  Evidence for the pathway: by sequence model
